Curated chemical-gene interactions, Comparative Toxicogenomics Database
Organism: Homo sapiens

Effects on cell and tissue processes:
- the compound results in decreased cell population proliferation, in Breast, Cell Line, Tumor (PMID 31669320)
- the compound results in decreased cellular metabolic process, in Breast, Cell Line, Tumor (PMID 31669320)

Compound: eribulin (MeSH C490954)
